a malonyl-[PedD acyl-carrier protein] (cpd48819) in ModelSEED biochemistry

formula C17H27N3O11PR2S, charge -1; SMILES *[NH2+][C@@H](COP(=O)([O-])OCC(C)(C)[C@@H](O)C(=O)NCCC(=O)NCCSC(=O)CC(=O)[O-])C(*)=O

MetaCyc Malonyl-PedD

Formed in:
- Malonyl-CoA + a holo [PedD acyl-carrier protein] <=> CoA + a malonyl-[PedD acyl-carrier protein] (rxn57540)
Consumed in:
- 3 NADPH + 2 S-Adenosyl-L-methionine + 4 H+ + 3 a malonyl-[PedD acyl-carrier protein] + a 2-{2-[(2R,5R,6R)-2-hydroxy-5,6-dimethyl-4-methylideneoxan-2-yl]acetamido}acetyl-[PedF polyketide synthase] <=> H2O + 3 NADP + 3 CO2 + 2 S-Adenosyl-homocysteine + 3 a holo [PedD acyl-carrier protein] + a (2E,5R,7S)-5,7-dihydroxy-8-{2-[(2R,5R,6R)-2-hydroxy-5,6-dimethyl-4-methylideneoxan-2-yl]acetamido}-4,4-dimethyloct-2-enoyl-[PedF polyketide synthase] (rxn57597)
- NADPH + S-Adenosyl-L-methionine + Acetyl-CoA + 2 H+ + 2 a malonyl-[PedD acyl-carrier protein] + a holo [PedI polyketide synthase] <=> NADP + CoA + 2 CO2 + S-Adenosyl-homocysteine + 2 a holo [PedD acyl-carrier protein] + (4S,5R)-5-hydroxy-4-methyl-3-oxohexanoyl-[PedI polyketide synthase] (rxn57822)
- NADPH + 2 H+ + a malonyl-[PedD acyl-carrier protein] + a (2E,5R,7S)-5,7-dihydroxy-8-{2-[(2R,5R,6R)-2-hydroxy-5,6-dimethyl-4-methylideneoxan-2-yl]acetamido}-4,4-dimethyloct-2-enoyl-[PedF polyketide synthase] <=> NADP + CO2 + a holo [PedD acyl-carrier protein] + a (3S)-3-hydroxy-4-[(4R,6S)-4-hydroxy-6-({2-[(2R,5R,6R)-2-hydroxy-5,6-dimethyl-4-methylideneoxan-2-yl]acetamido}methyl)-3,3-dimethyloxan-2-yl]butanoyl-[PedF polyketide synthase] (rxn57877)
- H+ + a malonyl-[PedD acyl-carrier protein] + (4R,5R)-5-hydroxy-4-methyl-3-methylidenehexanoyl-[PedI polyketide synthase] <=> CO2 + a holo [PedD acyl-carrier protein] + a 2-[(2R,5R,6R)-2-hydroxy-5,6-dimethyl-4-methylideneoxan-2-yl]acetyl-[PedI polyketide synthase] (rxn57936)
- ATP + 4 NADPH + 2 S-Adenosyl-L-methionine + Glycine + 5 H+ + 4 a malonyl-[PedD acyl-carrier protein] + a holo [PedF polyketide synthase] + a 2-[(2R,5R,6R)-2-hydroxy-5,6-dimethyl-4-methylideneoxan-2-yl]acetyl-[PedI polyketide synthase] <=> H2O + 4 NADP + 4 CO2 + PPi + AMP + 2 S-Adenosyl-homocysteine + 4 a holo [PedD acyl-carrier protein] + a (3S)-3-hydroxy-4-[(4R,6S)-4-hydroxy-6-({2-[(2R,5R,6R)-2-hydroxy-5,6-dimethyl-4-methylideneoxan-2-yl]acetamido}methyl)-3,3-dimethyloxan-2-yl]butanoyl-[PedF polyketide synthase] + a holo [PedI polyketide synthase] (rxn58336)